EXOSC10: innate immunity interactions
Curated in InnateDB. Organism: Homo sapiens.

AICDA physically associates with EXOSC10 (physical association). anti bait coimmunoprecipitation, B cell, Burkitt lymphoma cell line, PMID 21255825